Phenylalanine metabolism in an unnamed organism
Subsystem of Jerby2010_Liver_Metabolism (BioModels MODEL1009150002), a genome-scale metabolic model of an unnamed organism. It holds 6 reactions and 10 genes.

- H+ + L-Phenylalanine → CO2 + Phenethylamine in the cytoplasm. L-Phenylalanine carboxy-lyase (EC 4.1.1.28, 4.1.1.53), encoded by 1644.1.
- H2O + O2 + Phenethylamine → Hydrogen peroxide + Ammonium + Phenylacetaldehyde in the cytoplasm. Phenethylamine oxidase (EC 1.4.3.21, 1.4.3.22, 1.4.3.4), encoded by (4129.1) or (26.1) or (4128.1) or (314.1) or (314.2).
- H2O + NADP+ + Phenylacetaldehyde → 2 H+ + NADPH + Phenylacetic acid in the cytoplasm. aldehyde dehydrogenase (phenylacetaldehyde, NADP), encoded by (222.1) or (218.1) or (221.1) or (220.1).
- ATP + CoA + Phenylacetic acid → AMP + Phenylacetyl-CoA + Diphosphate in the cytoplasm. phenylacetate-CoA ligase (EC 6.2.1.30), no gene assigned.
- L-Glutamine + Phenylacetyl-CoA → CoA + alpha-N-Phenylacetyl-L-glutamine in the cytoplasm. Phenylacetyl-CoA:L-glutamine alpha-N-phenylacetyltransferase (EC 2.3.1.14), no gene assigned.
- H2O + NAD+ + Phenylacetaldehyde → 2 H+ + NADH + Phenylacetic acid in the cytoplasm. aldehyde dehydrogenase (phenylacetaldehyde, NAD), encoded by (222.1) or (218.1) or (221.1) or (220.1).